MNXR117181: 23S rRNA pseudouridine2457 synthase

Reaction: a pseudouridine2457 in 23S rRNA = uridine2457 in 23S rRNA
Mass and charge balanced.
EC numbers: 5.4.99.20 (23S rRNA pseudouridine(2457) synthase)

The same reaction in each source database:
- MetaCyc RXN-11834: uridine2457 in 23S rRNA => a pseudouridine2457 in 23S rRNA
- ModelSEED rxn22174 (23S rRNA pseudouridine2457 synthase; 23S rRNA-uridine2457 uracil mutase; RXN-11834.c; RluE; YmfC): 23S-rRNA-uridine2457 = 23S-rRNA-pseudouridine2457
